# GOLGA5
Organism: Homo sapiens
Identifier: Q8TBA6
Protein name: Golgin subfamily A member 5

Regulation collected from pathway and interaction resources:
- Signalling regulators without a cited paper, each acts on GOLGA5: RET [PhosphoPoint]
- FOXP3 (Forkhead box protein P3) regulates transcription of GOLGA5 [HTRIdb; PMID 20554955]
- hsa-miR-15a-5p targets the mRNA of GOLGA5 [miRecords; PMID 18362358]
- hsa-miR-16 targets the mRNA of GOLGA5 [miRecords; PMID 18362358]
- Binding partners, no direction known: RAB1A [BioGRID, HINT, HPRD, Lit-BM-17; PMID 12656988, 12538640, 35271311]

Intercellular roles and location: intracellular, transmembrane, transmembrane predicted
NetPath pathways: T Cell Receptor (TCR)